MNXR173180: ITP:D-mannose 6-phosphotransferase

Reaction: ITP (MNXM1103428) + alpha-D-mannopyranose (MNXM1364106) = IDP (MNXM1104559) + alpha-D-mannose 6-phosphate (MNXM1364108) + H(+) (MNXM1)
Mass and charge balanced.
Compounds:
- ITP (MNXM1103428; chebi:61402), C10H11N4O14P3, charge -4, SMILES O=C1NC=NC2=C1N=CN2[C@@H]1O[C@H](COP(=O)([O-])OP(=O)([O-])OP(=O)([O-])[O-])[C@@H](O)[C@H]1O
- alpha-D-mannopyranose (MNXM1364106; chebi:28729), C6H12O6, charge 0, SMILES OC[C@H]1O[C@H](O)[C@@H](O)[C@@H](O)[C@@H]1O
- IDP (MNXM1104559; chebi:58280), C10H11N4O11P2, charge -3, SMILES O=C1NC=NC2=C1N=CN2[C@@H]1O[C@H](COP(=O)([O-])OP(=O)([O-])[O-])[C@@H](O)[C@H]1O
- alpha-D-mannose 6-phosphate (MNXM1364108; chebi:60332), C6H11O9P, charge -2, SMILES O=P([O-])([O-])OC[C@H]1O[C@H](O)[C@@H](O)[C@@H](O)[C@@H]1O
- H(+) (MNXM1; mnx:PROTON), H, charge 1, SMILES [H+]
EC numbers: 2.7.1.1 (hexokinase)

The same reaction in each source database:
- ModelSEED rxn15175 (ITP:D-mannose 6-phosphotransferase; R01327): ITP + alpha-D-Mannose = H+ + IDP + D-mannose-6-phosphate
